Propranolol
Ovis aries, Comparative Toxicogenomics Database, MeSH D011433

Effects on cell and tissue processes:
- Propranolol inhibits the reaction [Albuterol results in increased regulation of heart rate], in Heart (PMID 7867231)
- Propranolol inhibits the reaction [Dobutamine results in increased regulation of heart rate], in Heart (PMID 7867231)
- Propranolol inhibits the reaction [Albuterol results in decreased vasoconstriction], in Cardiovascular System (PMID 7867231)
